A lipid-related gene of Arabidopsis thaliana (LIPID MAPS Proteome Database).

EC Number: 3.1.3.-
Catalytic Activity: 1-phosphatidyl-1D-myo-inositol 3,5- bisphosphate + H(2)O = 1-phosphatidyl-1D-myo-inositol 3-phosphate + phosphate.
Cofactor: Name=Mg(2+); Xref=ChEBI:CHEBI:18420; Evidence={ECO:0000250};
Function: The PI(3,5)P2 regulatory complex regulates both the synthesis and turnover of phosphatidylinositol 3,5-bisphosphate (PtdIns(3,5)P2). {ECO:0000250}.
Similarity: Contains 1 SAC domain. {ECO:0000255 PROSITE- ProRule:PRU00183}.
Subcellular Location: Vacuole membrane {ECO:0000250}; Peripheral membrane protein {ECO:0000250}.
Subunit: Component of the PI(3,5)P2 regulatory complex at least composed of ATG18, SAC/FIG4, FAB1 and VAC14. {ECO:0000250}.
Tissue Specificity: Ubiquitous with a higher level of expression in young seedlings than in other tissues. {ECO:0000269 PubMed:12805586}.
Reactome pathways: PI Metabolism; Synthesis of PIPs at the Golgi membrane; Synthesis of PIPs at the early endosome membrane; Synthesis of PIPs at the late endosome membrane
GO function: phosphoric ester hydrolase activity (IEA)
GO component: membrane (IEA); vacuole (IEA)
Domains: SAC domain

The entry described above is AT1G17340, protein SUPPRESSOR OF ACTIN 5 (Arabidopsis thaliana).